Organism: Pseudomonas putida (Arthrobacter siderocapsulatus)

Sub-pathway: AMP from ADP
Step 1 of 1: Adenylate kinase, gene adk, UniProt P0A137, EC 2.7.4.3
  AMP + ATP = 2 ADP [RHEA:12973]
  Location: Cytoplasm
  Function: Catalyzes the reversible transfer of the terminal phosphate group between ATP and AMP. Plays an important role in cellular energy homeostasis and in adenine nucleotide metabolism.
  Evidence for the pathway: by sequence model

Pathway: AMP biosynthesis via salvage pathway (purine metabolism) in Pseudomonas putida (Arthrobacter siderocapsulatus).
